sodium arsenate
Eisenia fetida, Comparative Toxicogenomics Database, MeSH C009277

Sodium arsenate results in increased expression of mRNA:
- CAT, SOD1 (PMID 34399332)

Sodium arsenate results in increased expression of protein:
- HMOX1, NFE2L2 (PMID 34399332)

Sodium arsenate affects the activity of protein:
- CAT (PMID 34399332)

Effects on cell and tissue processes:
- sodium arsenate affects ATP metabolic process, in Body Regions (PMID 34399332)
- [sodium arsenate affects ATP metabolic process] which affects the abundance of Adenosine Triphosphate, in Body Regions (PMID 34399332)
- sodium arsenate results in decreased glutathione peroxidase activity, in Body Regions (PMID 34399332)
- sodium arsenate affects lipid oxidation, in Body Regions (PMID 34399332)
- [sodium arsenate affects lipid oxidation] which results in increased abundance of Malondialdehyde, in Body Regions (PMID 34399332)
- sodium arsenate affects reactive oxygen species metabolic process, in Mitochondria (PMID 34399332)
- [sodium arsenate affects reactive oxygen species metabolic process] which affects the abundance of Reactive Oxygen Species, in Mitochondria (PMID 34399332)
- sodium arsenate affects superoxide dismutase activity, in Body Regions (PMID 34399332)
